Reaction: Phosphatidyl-myo-inositol dimannoside (MNXM1096706) + Acyl-CoA (MNXM729259) = Triacylated phosphatidyl-myo-inositol dimannoside (MNXM1096712) + CoA (MNXM727276)
Not balanced or not checked.

The same reaction in each source database:
- KEGG: Acyl-CoA + Phosphatidyl-myo-inositol dimannoside <=> CoA + Triacylated phosphatidyl-myo-inositol dimannoside

Names: acyl-CoA:phosphatidyl-myo-inositol-dimannoside acyltransferase; phosphatidylinositol dimannoside acyltransferase
EC numbers: 2.3.1.265 (phosphatidylinositol dimannoside acyltransferase)
Source identifiers: KEGG R12042
MetaNetX MNXR163617
